Caption: . Global metabolic pathway in Camellia oleifera.
Paper: Transcriptome analysis of the tea oil camellia (Camellia oleifera) reveals candidate drought stress genes. Bin Dong, et al. PLoS One. 2017;12(7):e0181835. PMC5536306, F4
Pathway figure: Transcriptome analysis of the tea oil camellia (Camellia oleifera) reveals candidate drought stress genes
